SCP160 (SGD:S000003616)
Organism: Saccharomyces cerevisiae S288C
Type: Gene Ontology causal activity model

Annotated activities:
- SCP160 has G-protein alpha-subunit binding; input GPA1 [physical interaction: PMID 14536090]
- SCP160 has RNA binding [direct assay: PMID 11278502]
- SCP160 has mRNA binding [high throughput direct assay: PMID 23222640]
- SCP160 has mRNA binding; input SEC3 [direct assay: PMID 22832273]
- SCP160 has mRNA binding; input SRO7 [direct assay: PMID 22832273]
- SCP160 acts in silent mating-type cassette heterochromatin formation [mutant phenotype: PMID 16632467]
- SCP160 acts in chemotropism [mutant phenotype: PMID 22832273]
- SCP160 acts in pheromone response MAPK cascade [genetic interaction: PMID 14536090]
- SCP160 acts in subtelomeric heterochromatin formation [genetic interaction: PMID 16632467]
- SCP160 acts in chromosome segregation [mutant phenotype: PMID 8533468]
- SCP160 acts in meiotic telomere clustering [mutant phenotype: PMID 16632467]
Other statements:
- SCP160 (located in cytoplasm) [direct assay: PMID 23222640]
- SCP160 (located in endoplasmic reticulum membrane) [direct assay: PMID 11278502]
- SCP160 (located in endoplasmic reticulum) [direct assay: PMID 23222640]
- SCP160 (located in fungal-type vacuole membrane) [high throughput direct assay: PMID 26928762]
- SCP160 (located in nuclear outer membrane-endoplasmic reticulum membrane network) [direct assay: PMID 8533468]